# lymphocyte antigen 9
KEGG ortholog K06570
Symbol: LY9, CD229

## Pathways
IgSF CAM signaling (map04517)

## Functional classification
KEGG Orthology (KO) > Brite Hierarchies > Protein families: signaling and cellular processes > Cell adhesion molecules
KEGG Orthology (KO) > Brite Hierarchies > Protein families: signaling and cellular processes > CD molecules
Cell adhesion molecules > Immunoglobulin superfamily > SLAM/CD2 family
CD molecules > Proteins

## Genes in model organisms
Homo sapiens (human): LY9
Mus musculus (house mouse): Ly9
Rattus norvegicus (rat): Ly9

## References
Tovar V et al. Gene structure of the mouse leukocyte cell surface molecule Ly9. Immunogenetics 51:788-93 (2000) doi:10.1007/s002510000209
Chatterjee M et al. CD3-T cell receptor co-stimulation through SLAMF3 and SLAMF6 receptors enhances RORgammat recruitment to the IL17A promoter in human T lymphocytes. J Biol Chem 287:38168-77 (2012) doi:10.1074/jbc.M112.415067
